Schematic overview of DNA damaging agents, radiotherapy, DNA damage, the cellular response upon DNA damage, genetic variation, epigenetic regulation and cancer therapy response
Targeting DNA Damage Response in the Radio(Chemo)therapy of Non-Small Cell Lung Cancer. Ling Li, et al. Int J Mol Sci. 2016 Jun;17(6):839. PMC4926373, F1

Schematic overview of DNA damaging agents, radiotherapy, DNA damage, the cellular response upon DNA damage, genetic variation, epigenetic regulation and cancer therapy response. Genotoxic agents and radiation induce DNA damage, which activates the DNA damage response. The DNA damage response consists of three steps processes: At the first time, DNA damage was recognized by DNA damage association proteins, then transducing damage signals to the cell, lastly, cell cycle arrest, DNA repair and apoptosis biological process were activated by DNA damage. Thus, cancer cells will be killed. DNA damage response became a therapeutic target. However, tumors can develop therapy resistance by activating or inhibiting various processes within the DNA damage response by a bidirectional regulatory pathway exists between DNA damage response and miRNAs, lncRNA, genetic variation in DNA repair genes, which will influence DNA damage response, then regulation radio(chemo)therapy response.

Text mining of the figure suggests these Homo sapiens genes: H2AX, PARP1, RAD51, BRCA1, ATR, ATM
Text mining of the figure suggests these Mus musculus genes: H2ax, Parp1, Rad51, Brca1, Atr, Atm
